# TULP3
Organism: Homo sapiens
Identifier: O75386
Protein name: Tubby-related protein 3

Regulation collected from pathway and interaction resources:
Signalling regulators without a cited paper, each activates TULP3: DYRK2 [Wang]
E2F4 (Transcription factor E2F4) regulates transcription of TULP3 [HTRIdb, PAZAR, ReMap, DoRothEA confidence B; PMID 17531812]
SOX2 (Transcription factor SOX-2) induces transcription of TULP3 [Pavlidis2021; PMID 21532573]
Binding partners, no direction known: ANKRD54 [HINT, HuRI, IntAct; PMID 33961781, 35271311, 25416956, 31515488, 32296183]; BACH2 [HINT, HuRI, IntAct; PMID 33961781, 32296183]; MAGEA6 [HuRI, IntAct; PMID 25416956, 31515488, 32296183]; PSTPIP1 [HuRI, IntAct; PMID 25416956, 32296183]

Intercellular roles and location: ecm, extracellular, intracellular, plasma membrane, secreted